Possible Homo sapiens genes, matched automatically to the figure's text: CTSS, FLT4, BRCA2, PALLD, SMAD4, LATS2, MMP9, RET, PTEN, KRAS, TP53, MYC, PTGS2, CDKN2A, MUC1, TYMS
Possible Mus musculus genes, matched automatically to the figure's text: Ctss, Flt4, Brca2, Palld, Smad4, Lats2, Mmp9, Ret, Pten, Kras, Myc, Ptgs2, Cdkn2a, Muc1, Tyms

Caption: Differentially expressed genes (DEGs) found between untreated and proglumide-treated human pancreatic stellate cells. (A) Volcano plot showing 926 downregulated genes (green) and 2095 upregulated genes (orange) comparing untreated human PSCs to proglumide-treated PSCs. (B) Pancreatic cancer pathway analysis networks show that genes involved in proliferative and metastatic pathways in pancreatic cancer are downregulated by proglumide (shown in blue), and tumor suppressor genes and genes that are involved with apoptosis are upregulated with proglumide treatment of hPSC (shown in orange). Solid lines imply a direct interaction and dashed lines imply an indirect interaction
Paper: Downregulation of the CCK-B Receptor in Pancreatic Stellate Cells Blocks Molecular Proliferative Pathways and Increases Apoptosis to Decrease Pancreatic Cancer Growth In Vitro. Miranda Ortega, et al. Int J Mol Sci. 2025 Dec;26(23). PMC12691738, F6
Pathway figure: Differentially expressed genes (DEGs) found between untreated and proglumide-treated human pancreatic stellate cells
